CASP2
Type: protein
Organism: Homo sapiens
Identifier: P42575
Protein name: Caspase-2

Curated causal relations that act on it:
1. PP1 (protein family: PPP1CC, PPP1CA, PPP1CB) up-regulates the activity of CASP2 by dephosphorylation at Ser164 (STDTVEHsLDNKDGP).
  Evidence (PMID 19531356; in vitro): Nutrient-replete oocytes inhibit C2 via S135 phosphorylation catalyzed by calcium/calmodulin-dependent protein kinase II. We now show that C2 phosphorylated at S135 binds 14-3-3zeta, thus preventing C2 dephosphorylation. Moreover, we determined that S135 dephosphorylation is catalyzed by protein phosphatase-1 (PP1), which directly binds C2.
2. PPP1CA (Serine/threonine-protein phosphatase PP1-alpha catalytic subunit) up-regulates the activity of CASP2 by dephosphorylation at Ser164 (STDTVEHsLDNKDGP).
  Evidence (PMID 19531356; in vitro): nutrient-replete oocytes inhibit C2 via S135 phosphorylation catalyzed by calcium/calmodulin-dependent protein kinase II. We now show that C2 phosphorylated at S135 binds 14-3-3zeta, thus preventing C2 dephosphorylation. Moreover, we determined that S135 dephosphorylation is catalyzed by protein phosphatase-1 (PP1), which directly binds C2.
3. PPP1CB (Serine/threonine-protein phosphatase PP1-beta catalytic subunit) up-regulates the activity of CASP2 by dephosphorylation at Ser164 (STDTVEHsLDNKDGP).
  Evidence (PMID 19531356; in vitro): Nutrient-replete oocytes inhibit C2 via S135 phosphorylation catalyzed by calcium/calmodulin-dependent protein kinase II. We now show that C2 phosphorylated at S135 binds 14-3-3zeta, thus preventing C2 dephosphorylation. Moreover, we determined that S135 dephosphorylation is catalyzed by protein phosphatase-1 (PP1), which directly binds C2.
4. PPP1CC (Serine/threonine-protein phosphatase PP1-gamma catalytic subunit) up-regulates the activity of CASP2 by dephosphorylation at Ser164 (STDTVEHsLDNKDGP).
  Evidence (PMID 19531356; in vitro): nutrient-replete oocytes inhibit C2 via S135 phosphorylation catalyzed by calcium/calmodulin-dependent protein kinase II. We now show that C2 phosphorylated at S135 binds 14-3-3zeta, thus preventing C2 dephosphorylation. Moreover, we determined that S135 dephosphorylation is catalyzed by protein phosphatase-1 (PP1), which directly binds C2.
5. AURKB (Aurora kinase B) up-regulates the activity of CASP2 by phosphorylation at Ser384 (MRNTKRGsWYIEALA).
  Evidence (PMID 32811973; Homo sapiens): Furthermore, in vitro phosphorylation using GST-Casp2 363-423 WT or S384A confirmed that S384 of caspase-2 is phosphorylated by AURKB.
6. PRKDC (DNA-dependent protein kinase catalytic subunit) up-regulates CASP2 by phosphorylation at Ser139 (LSCDYDLsLPFPVCE).
  Evidence (PMID 19203584; Homo sapiens): Here we show that dna damage induced by gamma-radiation triggers the phosphorylation of nuclear caspase-2 at the s122 site within its prodomain, leading to its cleavage and activation. This phosphorylation is carried out by the nuclear serine/threonine protein kinase dna-pkcs
7. RUNX3 (Runt-related transcription factor 3) increases the expression of CASP2 by transcriptional regulation (indirect).
  Evidence (PMID 17956589; Homo sapiens, MKN-1 cell): Comprehensive analysis using a cDNA microarray showed that RUNX3 upregulated 17 apoptosis-related genes (including FADD, TRAF6, caspase-2, ING1, ING4, Calpain 10, and DNase1) and downregulated 135 apoptosis-related genes (including FLIP, PEA15, TXN2, HSPD1, IKK, and TIAL1) in MKN-1 cells.
8. BIRC2 (Baculoviral IAP repeat-containing protein 2) down-regulates CASP2 by binding.
  Evidence (PMID 16701639; Homo sapiens): However, among hiap1, hiap2 and xiap, only hiap2 binds and inhibits caspase-2.
9. CSNK2A1 (Casein kinase II subunit alpha) down-regulates CASP2 by phosphorylation at Ser157 (LYKKLRLsTDTVEHS).
  Evidence (PMID 16193064; Homo sapiens): Here we show that protein kinase (pk) ck2 phosphorylates procaspase-2 directly at serine-157. When intracellular pkck2 activity is low or downregulated by specific inhibitors, procaspase-2 is dephosphorylated, dimerized, and activated in a piddosome-independent manner.